Summary diagram of the proposed adrenomedullin (ADM) signaling pathway in the retina
Evidence for a functional adrenomedullin signaling pathway in the mouse retina. Jan Blom, et al. Mol Vis. 2012;18:1339-1353. PMC3369892, F8

Summary diagram of the proposed adrenomedullin (ADM) signaling pathway in the retina. Protein kinase C (PKC) activation can lead to increased transcription of the ADM gene via a PKC enhancer element. The ADM precursor preproadrenomedullin is cleaved to proadrenomedullin, which is then cleaved into the secreted peptide ADM and the proadrenomedullin NH2-terminal peptide (PAMP). ADM is secreted and binds to the G-protein coupled receptor calcitonin receptor like receptor (CRLR) that is associated with either the receptor activity modifying protein RAMP2 or RAMP3 to activate a signaling cascade that increases cyclic adenosine monophosphate (cAMP) by activating adenylyl cyclase. Increases in cAMP levels activate protein kinase A (PKA), which increases calcium levels by opening membrane calcium channels or by releasing intracellular calcium stores. The overall increase in intracellular calcium can increase nitric oxide (NO) production by directly stimulating nNOS or by activating nNOS through the activation of the calcium-activated phosphatase, calcineurin (CaN), which dephosphorylates nNOS at an inhibitory phosphorylation site at serine847. Increases in NO production can then increase in cGMP synthesis by activating soluble guanylyl cyclase (sGC).

Text mining of the figure suggests these Homo sapiens genes: ADM, RAMP2, RAMP3
